MNXR150685: reaction in the MetaNetX namespace

Reaction: (6E)-8-hydroxylinalool (MNXM1963) + a reduced flavin (MNXM728238) + O2 (MNXM735438) = (6E)-8-oxolinalool (MNXM3401) + an oxidized flavin (MNXM729100) + 2 H2O (WATER)
Not balanced or not checked.
Compounds:
- (6E)-8-hydroxylinalool (MNXM1963; chebi:15662), C10H18O2, charge 0, SMILES C=CC(C)(O)CC/C=C(\C)CO
- a reduced flavin (MNXM728238; chebi:62787), C12H11N4O2*, charge 0, SMILES [*]N1C2=CC(C)=C(C)C=C2NC2=C1NC(=O)NC2=O
- O2 (MNXM735438; chebi:15379), O2, charge 0, SMILES O=O
- (6E)-8-oxolinalool (MNXM3401; chebi:64259), C10H16O2, charge 0, SMILES C=CC(C)(O)CC/C=C(\C)C=O
- an oxidized flavin (MNXM729100; chebi:60531), C12H8N4O2*, charge -1, SMILES [*]N1C2=CC(C)=C(C)C=C2N=C2C(=O)[N-]C(=O)N=C21
- H2O (WATER; mnx:WATER), H2O, charge 0, SMILES [H]O[H]

The same reaction in each source database:
- MetaCyc RXN-12966: (6E)-8-hydroxylinalool + a reduced [NADPH-hemoprotein reductase] + dioxygen => (6E)-8-oxolinalool + an oxidized [NADPH-hemoprotein reductase] + 2 H2O
